RHEA:68176: N-geranyl-L-glutamate + 2-oxoglutarate + O2 = dainate A + succinate + CO2 + H2O

Left side:
- N-geranyl-L-glutamate [N-geranyl-L-glutamate(1−)]: CHEBI:172365; formula C15H24NO4, charge -1; SMILES CC(C)=CCC/C(C)=C/C[NH2+][C@@H](CCC(=O)[O-])C(=O)[O-]
- 2-oxoglutarate [2-oxoglutarate(2−)]: CHEBI:16810; formula C5H4O5, charge -2; SMILES O=C([O-])CCC(=O)C(=O)[O-]
- O2 [dioxygen]: CHEBI:15379; formula O2, charge 0; SMILES O=O
Right side:
- dainate A [dainate A(1−)]: CHEBI:176974; formula C15H22NO4, charge -1; SMILES CC(C)=CC/C=C(/C)[C@H]1C[NH2+][C@H](C(=O)[O-])[C@H]1CC(=O)[O-]
- succinate [succinate(2−)]: CHEBI:30031; formula C4H4O4, charge -2; SMILES O=C([O-])CCC(=O)[O-]
- CO2 [carbon dioxide]: CHEBI:16526; formula CO2, charge 0; SMILES O=C=O
- H2O [water]: CHEBI:15377; formula H2O, charge 0; SMILES O
Reaction SMILES (left to right): CC(C)=CCC/C(C)=C/C[NH2+][C@@H](CCC(=O)[O-])C(=O)[O-].O=C([O-])CCC(=O)C(=O)[O-].O=O>>CC(C)=CC/C=C(/C)[C@H]1C[NH2+][C@H](C(=O)[O-])[C@H]1CC(=O)[O-].O=C([O-])CCC(=O)[O-].O=C=O.[H]O[H]
Status: approved, chemically balanced.
Cross-references: MetaCyc RXN-20905

Enzymes curated in Swiss-Prot (1 proteins, 1 organisms):
- Pseudo-nitzschia multiseries (Marine planktonic diatom) (Nitzschia pungens f. multiseries): dabC, Alpha-ketoglutarate dependent kainoid synthase (A0A386KZ95; physiological direction left-to-right; experimental; PMID:30262498)

Literature: PMID:30262498
